Flupenthixol
Homo sapiens, Comparative Toxicogenomics Database, MeSH D005475

Flupenthixol results in decreased expression of protein:
- PTGS1, PTGS2 (PMID 8897462)

Flupenthixol analog results in decreased activity of protein:
- ABCB1 (PMID 7905786)

Flupenthixol analog results in decreased activity of protein mutant form:
- ABCB1 (PMID 12711602)

Flupenthixol binds to protein:
- DRD1 (PMID 1352677)

Flupenthixol results in decreased activity of protein:
- KCNH2 (PMID 28551711)

Interactions in context:
- Flupenthixol analog inhibits the reaction [ABCB1 protein results in decreased susceptibility to Doxorubicin] (PMID 7905786)
- Flupenthixol analog inhibits the reaction [ABCB1 protein results in decreased susceptibility to Vincristine] (PMID 7905786)
